Organisms with evidence: Arabidopsis thaliana, Astragalus, Astragalus bisulcatus, Brassica juncea, Pisum sativum, Spinacia oleracea
Source: PlantCyc 17.0

Steps:
1. L-serine + acetyl-CoA => O-acetyl-L-serine + coenzyme A (EC 2.3.1.30)
   enzyme: serine O-acetyltransferase [Arabidopsis thaliana], encoded by SAT5 (AT5G56760); located in cytosol; evidence: PMID 15579666, 9830017. Note: The Arabidopsis genome contains five SAT genes. SAT1, 3 and 5 are the predominantly expressed isoforms. The high Km of SAT2 and 4 suggests these two isoforms not likely important for cysteine biosynthesis in vivo.
   enzyme: serine O-acetyltransferase [Arabidopsis thaliana], encoded by SAT4 (AT4G35640), SAT2 (AT2G17640); located in cytosol; evidence: PMID 15579666. Note: The Arabidopsis genome contains five SAT genes. SAT1, 3 and 5 are the predominantly expressed isoforms. The high Km of SAT2 and 4 suggests these two isoforms not likely important for cysteine biosynthesis in vivo.
   enzyme: serine O-acetyltransferase [Arabidopsis thaliana], encoded by SAT1 (AT1G55920); located in chloroplast, cytosol; evidence: PMID 15579666, 9830017. Note: The Arabidopsis genome contains five SAT genes. SAT1, 3 and 5 are the predominantly expressed isoforms. The high Km of SAT2 and 4 suggests these two isoforms not likely important for cysteine biosynthesis in vivo.
   enzyme: serine acetyltransferase [Arabidopsis thaliana], encoded by SAT1 (AT1G55920); evidence: PMID 8867790, 9692924, 0012063244, 9830017. Note: The SAT1 cDNA is able to functionally complement a serine acetyltransferase mutant strain of Escherichia coli. SAT1, expressed as a recombinant protein, showed serine acetyltransferase enzyme activity and cross-reacted with an antibody against the homologous E. coli enzyme activity. SAT1 is a chloroplastic SAT isoform.
   enzyme: serine acetyltransferase [Arabidopsis thaliana], encoded by SAT3 (AT3G13110); evidence: PMID 8639741, 9692924, 0012063244, 9830017. Note: SAT1-a is a mitochondrial isoform of serine acetyltransferase. SAT1-a cDNA complements E.coli cysE mutant JM15.
   enzyme: serine acetyltransferase [Arabidopsis thaliana], encoded by SAT5 (AT5G56760); evidence: PMID 9048879, 9692924, 0012063244, 9830017. Note: The SAT52 cDNA is able to functionally complement a serine acetyltransferase mutant strain of Escherichia coli. The SAT52 protein is a cytosolic SAT isoform, and is the only SAT isoform that is sensitive to cysteine feedback inhibition. Its catalytic product, O-acetylserine, is utilized directly in cysteine synthesis. Mitochondrial and plastidial isoforms of serine acetyltransferase also exist in Arabidopsis. The individual contribution of each isoform to cysteine synthesis is unkown. It has been proposed that, like bacteria, the plant cycteine synthase complex consists of one tetrameric serine acetyltransferase and two dimeric O-acetylserine (thiol) lyases. Co-expression of both protein coding genes in E.coli and subsequent protein purification detected a bi-enzyme complex.
   enzyme: serine O-acetyltransferase [Arabidopsis thaliana], encoded by SAT3 (AT3G13110); located in mitochondrion. Note: The Arabidopsis genome contains five SAT genes. SAT1, 3 and 5 are the predominantly expressed isoforms. The high Km of SAT2 and 4 suggests these two isoforms not likely important for cysteine biosynthesis in vivo
2. O-acetyl-L-serine + hydrogen selenide => L-selenocysteine + acetate + H+ (EC 2.5.1.47)
   enzyme: selenocysteine synthase [Astragalus bisulcatus], gene not recorded. Note: This cysteine synthase, partially purified from Astragalus bisulcatus, also has the ability to catalyze the formation of selenocysteine. The Km for selenium is believed to be lower than 50 µmolar, much lower than the KM measured for sulfur. The relative Vmax of the reaction producing selenocysteine compared to cysteine was 0.13.
3. L-selenocysteine + O-phospho-L-homoserine => phosphate + L-selenocystathionine (EC 2.5.1)
   enzyme: selenocystathione synthase [Arabidopsis thaliana], encoded by AT3G01120; evidence: PMID 9531508
4. L-selenocystathionine + H2O => seleno-L-homocysteine + pyruvate + ammonium (EC 4.4.1.13)
   enzyme: β L-selenocystathionase [Spinacia oleracea], gene not recorded. Note: A partially purified protein extract (Enzyme I) from spinach (Spinacea oleracea) was able catalyze the α,β-elimination of selenocystathionine, cystathionine, and a few related compounds. Its α,β-cleavage activity in the presence of 5 mM L-cystathionine was 3.7 nmol/min/ml of extract and in the presence of 3 mM L-selenocystathionine it was 2.5 nmol/min/ml of extract. It a Km of 0.48 mM for L-cystathionine and 0.35 mM for L-selenocystathionine. Thi enzyme can also act on L-cystine and DL-selenocystine, but it does not use serine, homoserine, methionine, or selenomethionine as a substrate.
5. seleno-L-homocysteine + 5-methyltetrahydropteroyl tri-L-glutamate => L-selenomethionine + tetrahydropteroyl tri-L-glutamate (EC 2.1.1.14)
   no enzyme is linked to this step in the database

Genes (6): SAT5, SAT4, SAT1, SAT3, SAT2, AT3G01120

This is the pathway seleno-amino acid biosynthesis (plants)

Identifier: PWY-6936
Pathway class: Other Amino Acid Biosynthesis
Part of: superpathway of seleno-compound metabolism
Linked pathways: L-selenocysteine -> seleno-amino acid detoxification and volatilization III; dimethyl selenide -> released as a volatile; L-selenomethionine -> seleno-amino acid detoxification and volatilization I -> seleno-amino acid detoxification and volatilization II; hydrogen selenide -> selenate reduction
Expected taxonomic range: Viridiplantae
References: PMID 15258164, 12376649, 15941393, 15012198, 14748935, 19309459, 19800657, 21628258, 10759525, 19656903, 14692, 14618405, 11078203, 15024005, 16307305

Summary:
General Background Selenium is an essential micronutrient for animals and humans but has not yet been proven to be an essential micronutrient for land plants [PMID 11683552, 16307305]. There is evidence, however, of Chlamydomonas proteins that contains a selenocysteine residue suggesting that algal species might also require Se0 [PMID 17105189, 12110581]. The health requirement of Se0 for humans and animals can be met by crops and forage plants that contain selenocompounds. Helianthus annuus among the oilseed crops was shown to be a good source for this micronutrient [PMID 15012198]. In addition, there is evidence that certain seleno-compounds, including selenomethionine, have anti-carcinogenic properties [PMID 14748935]. Despite its importance as a micronutrient, higher concentrations of Se0 are toxic to humans, other animals, and plants largely because transporters and enzymes involved in sulfur and sulfo-compound metabolism can often erroneously substitute Se0 for sulfur and can misincorporate seleno-amino acids into proteins [PMID 21913064, 12753978, 16661781]. In general, plants take up both selenate and selenite from soil. A series of reduction steps converts selenate to selenide / hydrogen selenide and this is assimilated into the seleno-amino acids selenocysteine and selenomethionine [PMID 19309459]. In Se accumulator plants, these seleno-amino acids may be modified to create organic seleno-compounds for storage. Seasonal weeds like Silene gallica and Avena sterilis ludoviciana along with perennial weeds like Cirsium arvense employ this strategy and accumulate high amounts of Se0 [PMID 19800657]. Se accumulation can help to protect plants against attacks by prairie dogs, insects, and fungi (see refs in [PMID 21628258]). Other plants, like Arabidopsis thaliana col generate seleno-compounds as well, but rather than storing them, they transform them into less toxic volatile compounds such as dimethyl selenide (DMSe) that can then be released from the plants [PMID 10759525]. This process is also called phytovolatilization [PMID 19656903]. While these strategies directly benefit the plants that employ them, they can also be put to use for the phytoremediation of seleniferous soils that contain dangerously high amounts of Se0. Numerous insights into endogenous seleno-compound metabolism in plants have been gained through efforts to engineer plants that show improved selenium phytoremediation abilities [PMID 15005814, 19800657, 19893365, 17445958, 10759525]. About this pathway Selenocysteine formation likely parallels the cysteine biosynthetic pathway in plants, and may use many of the same enzymes.The first step in cysteine biosynthesis involes a serine acetyltransferase (SAT). While there is definite evidence of enzymes capable of producing O-acetyl-L-serine in Arabidopsis and many other plant species, these enzymes have not yet been explicitly linked to selenium metabolism in planta. In fact, when SAT activity is compared across different Astragalus species that accumulate vastly different levels of selenium, no correlation is detected [PMID 15941393]. Selenocysteine formation is likely to be catalyzed by O-acetyl-L-serine (thiol) lyase (OAS-TL) enzymes and selenocysteine production in the presence of O-acteyl-serine has been measured in a number of plants including including Pisum sativum (pea), clover, and several Astralagus species. This activity could be competitively inhibited by sulfur, and conversely, cysteine biosynthesis could be competetively inhibited by selenium, arguing that these reactions are catalyzed by the same enzymes. Direct evidence for OAS-TL-based production of selenocysteine has only been demonstrated in the bacteria Paracoccus denitrificans to date [PMID 14692], but it is likely that plant OAS-TLs catalyze this reaction, too. L-selenocystathionine production probably depends on the activity of the cystathionine synthase enzymes that play a comparable role in sulfate metabolism. Over-expression of an Arabidopsis CGS1 enzyme in Brassica juncea appears to increase flux through this pathway and leads to higher levels of volatile selenium compound production [PMID 14618405]. Evidence for activity of the next enzyme in the pathway, β-(seleno)cystathionine lyase can be detected in plant extracts from several species including selenium non-accumulators, such as spinach (see L-cystathione β-lyase / β L-selenocystathionase ), pea and Se accumulators, such as Astragalus bisulcatus. As seen for many other enzymes in this pathway, it is active with both the sulfur and selenium analogs. The final step toward selenomethionine biosynthesis could be catalyzed by at least three different types of enzymes if the proteins involved in methionine biosynthesis II also participate in selenomethionine (Se-Met) metabolism. For instance, E.coli has both cobalamin-dependent (2.1.1.13) and cobalamin-independent enzymes (2.1.1.14) that can catalyze the formation of Se-Met [PMID 11078203]. No cobalamin-independent candidates have been found in Arabidopsis. On the other hand, it does have three cobalamin-independent methionine synthases (see 2.1.14) which could also potentially accept selenohomocysteine, but their role in seleno-amino acid biosynthesis has not yet been tested [PMID 15024005]. These seleno-amino acids can be misincorporated during protein synthesis. To prevent this, selenium accumulating or hyperaccumulating plants typically transform them into non-coding seleno-amino acids, such as Se-methylselenocysteine or other related compounds. Non-accumulating plants employ a different strategy and further metabolize these seleno-amino acids into the production of volatile compounds that can be released into the atmosphere [PMID 16307305].
